L-alanine:2-oxobutanoate aminotransferase
KEGG reaction R10992

## Equation
L-Alanine + 2-Oxobutanoate <=> Pyruvate + (S)-2-Aminobutanoate

## Compounds
* Pyruvate (C00022, C3H4O3)
* L-Alanine (C00041, C3H7NO2)
* 2-Oxobutanoate (C00109, C4H6O3)
* (S)-2-Aminobutanoate (C02356, C4H9NO2)

## Substrate-product pairs
* 2-Oxobutanoate / (S)-2-Aminobutanoate (RC00006)
* Pyruvate / L-Alanine (RC00008)

## Pathways
* Cysteine and methionine metabolism (map00270)
* Metabolic pathways (map01100)
* 2-Oxocarboxylic acid metabolism (map01210)

## Enzymes
* alanine---glyoxylate transaminase (EC 2.6.1.44)

## Orthologs
* alanine-glyoxylate transaminase / (R)-3-amino-2-methylpropionate-pyruvate transaminase (AGXT2, K00827): human AGXT2; Arabidopsis AGT3, PYD4, AGT2

## Cross-references
* RHEA: 77358
